Pathway figure: Change in metabolites of the metabolic pathways of M
Paper: Metabolism of Malus halliana Roots Provides Insights into Iron Deficiency Tolerance Mechanisms. You-ting Chen, et al. Plants (Basel). 2024 Sep;13(17). PMC11397119, F6

Caption: Change in metabolites of the metabolic pathways of M. halliana after three time points of Fe-deficient treatment. The metabolites with red boxes denote up-regulation; the metabolites with blue boxes denote down-regulation (p < 0.05). Analysis periods include 12 h/0 h; 3 d/0 h; 3 d/12 h. (Metabolic pathway diagram drawn using Adobe Photoshop 2020.)
